MNXR167836: reaction in the MetaNetX namespace

Reaction: (5Z,8Z,11Z,14Z)-eicosatetraenoate + H(+) + 1-(1Z-hexadecenyl)-sn-glycero-3-phosphocholine = 1-O-(1Z)-hexadecenyl-2 (5Z,8Z,11Z,14Z)-eicosatetraenoyl-sn-glycero-3-phosphocholine + H2O
Mass and charge balanced.
Compounds:
- (5Z,8Z,11Z,14Z)-eicosatetraenoate (MNXM1107770; chebi:32395), C20H31O2, charge -1, SMILES CCCCC/C=C\C/C=C\C/C=C\C/C=C\CCCC(=O)[O-]
- H(+) (MNXM1; mnx:PROTON), H, charge 1, SMILES [H+]
- 1-(1Z-hexadecenyl)-sn-glycero-3-phosphocholine (MNXM60771; chebi:73850), C24H50NO6P, charge 0, SMILES CCCCCCCCCCCCCC/C=C\OC[C@@H](O)COP(=O)([O-])OCC[N+](C)(C)C
- 1-O-(1Z)-hexadecenyl-2 (5Z,8Z,11Z,14Z)-eicosatetraenoyl-sn-glycero-3-phosphocholine (MNXM71014; chebi:77292), C44H80NO7P, charge 0, SMILES CCCCC/C=C\C/C=C\C/C=C\C/C=C\CCCC(=O)O[C@H](CO/C=C\CCCCCCCCCCCCCC)COP(=O)([O-])OCC[N+](C)(C)C
- H2O (WATER; mnx:WATER), H2O, charge 0, SMILES [H]O[H]

The same reaction in each source database:
- Rhea 40579: 1-O-(1Z)-hexadecenyl-2 (5Z,8Z,11Z,14Z)-eicosatetraenoyl-sn-glycero-3-phosphocholine + H2O = 1-(1Z-hexadecenyl)-sn-glycero-3-phosphocholine + (5Z,8Z,11Z,14Z)-eicosatetraenoate + H(+)
